Data on one enzyme class from the literature (BRENDA) (part 5 of 7)
Natural substrates and products in Glycine max: L-methionine (R)-sulfoxide + thioredoxin -> L-methionine + thioredoxin disulfide + H2O [Le 2013]
Substrates and products in Glycine max: dabsyl-L-methionine (R)-sulfoxide + dithiothreitol -> dabsyl-L-methionine + dithiothreitol disulfide + H2O (isoforms MSRB2 and MSRB4 also show enzyme activity toward protein-based L-methionine (R)-sulfoxide with either dithiothreitol or thioredoxin as reductants, whereas isoform MSRB1 is active only with dithiothreitol) [Le 2013]; L-methionine (R)-sulfoxide + dithiothreitol -> L-methionine + dithiothreitol disulfide + H2O [Le 2013]; N-acetyl-L-methionine (R)-sulfoxide + dithiothreitol -> N-acetyl-L-methionine + dithiothreitol disulfide + H2O [Le 2013]
KM in Glycine max: 0.049 mM for N-acetyl-L-methionine (R)-sulfoxide (isoform MSRB2, pH and temperature not specified in the publication) [Le 2013]; 0.049 mM for N-acetyl-L-methionine (R)-sulfoxide (isoform MSRB4, pH and temperature not specified in the publication) [Le 2013]; 1.451 mM for L-methionine (R)-sulfoxide (isoform MSRB4, pH and temperature not specified in the publication) [Le 2013]; 2.093 mM for L-methionine (R)-sulfoxide (isoform MSRB2, pH and temperature not specified in the publication) [Le 2013]
kcat in Glycine max: 0.13 s-1 for L-methionine (R)-sulfoxide (isoform MSRB4, pH and temperature not specified in the publication) [Le 2013]; 0.24 s-1 for N-acetyl-L-methionine (R)-sulfoxide (isoform MSRB4, pH and temperature not specified in the publication) [Le 2013]; 2.04 s-1 for N-acetyl-L-methionine (R)-sulfoxide (isoform MSRB2, pH and temperature not specified in the publication) [Le 2013]; 2.86 s-1 for L-methionine (R)-sulfoxide (isoform MSRB2, pH and temperature not specified in the publication) [Le 2013]
kcat/KM in Glycine max: 0.09 mM-1 s-1 for L-methionine (R)-sulfoxide (isoform MSRB4, pH and temperature not specified in the publication) [Le 2013]; 1.4 mM-1 s-1 for L-methionine (R)-sulfoxide (isoform MSRB2, pH and temperature not specified in the publication) [Le 2013]; 5 mM-1 s-1 for N-acetyl-L-methionine (R)-sulfoxide (isoform MSRB4, pH and temperature not specified in the publication) [Le 2013]; 42 mM-1 s-1 for N-acetyl-L-methionine (R)-sulfoxide (isoform MSRB2, pH and temperature not specified in the publication) [Le 2013]
Expression in Glycine max: down-regulated (under salt stress, MsrB1 is downregulated in seedling shoots) [Chu 2016]; up-regulated (in seedling shoots, isoform MSRB5 is expressed in response to drought conditions. Under salt stress, MSRB5 is upregulated in seedling roots) [Chu 2016]
Source tissue in Glycine max: leaf (expression levels are the highest in leaves, followed by roots, and lowest in seeds and seed pods. Among the MsrB isoforms, transcripts of MSRB1 in the leaves are the highest) [Chu 2016]; leaf (expression levels are the highest in leaves, followed by roots, and lowest in seeds and seed pods. Among the MsrB isoforms, transcripts of MSRB5 in the leaves are the lowest) [Chu 2016]; root (expression levels are the highest in leaves, followed by roots, and lowest in seeds and seed pods) [Chu 2016]; seed (expression levels are the highest in leaves, followed by roots, and lowest in seeds and seed pods) [Chu 2016]
Variants in Glycine max: C121S (the mutant of isoform MSRB2 is inactive) [Le 2013]; C68S (the mutant of isoform MSRB2 is inactive) [Le 2013]
Cloning in Glycine max: expressed in Escherichia coli BL21(DE3) cells and in yeast cytosol [Le 2013]
Reaction and mechanism in Bos taurus: L-methionine (R)-sulfoxide + thioredoxin = L-methionine + thioredoxin disulfide + H2O (catalytic mechanism involving the formation of a sulfenic acid intermediate) [Weissbach 2005]
Natural substrates and products in Bos taurus: sulindac + thioredoxin -> sulindac sulfide + thioredoxin disulfide + H2O [Etienne 2003]; L-methionine (R)-sulfoxide + thioredoxin -> L-methionine + thioredoxin disulfide + H2O (enzyme form MsrB is specific for the R-form, enzyme form variants with specificities for either free or protein-bound methionine) [Weissbach 2005]; the enzyme protects cells against oxidative damage and plays a role in age-related diseases [Weissbach 2005]; sulindac + thioredoxin -> sulindac sulfide + thioredoxin disulfide (activation of a methionine sulfoxide-containing prodrug, activity with membrane-bound enzyme form Mem-R,S-Msr; product: activated drug which inhibits cyclooxygenase 1 and 2 and exhibiting anti-inflammatory activity) [Weissbach 2005]
Substrates and products in Bos taurus: L-methionine (R)-sulfoxide + thioredoxin -> L-methionine + thioredoxin disulfide + H2O (MsrB is specific for the R-form, enzyme variants with specificities for either free or protein-bound methionine) [Weissbach 2005]; sulindac + thioredoxin -> sulindac sulfide + thioredoxin disulfide (activity with membrane-bound enzyme form Mem-R,S-Msr) [Weissbach 2005]
Cofactors in Bos taurus: thioredoxin [Etienne 2003, Weissbach 2005]
Metals and ions in Bos taurus: selenium (selenoprotein) [Weissbach 2005]
Specific activity in Bos taurus: subcellular sulindac reducing activity in calf liver [Weissbach 2005]
Localisation in Bos taurus: membrane [Etienne 2003]; microsome [Etienne 2003]; mitochondrion [Etienne 2003]; cytosol (Sel-X, a MsrB enzyme form variant, sulindac reducing activity in calf) [Weissbach 2005]; microsome (calf, sulindac reducing activity) [Weissbach 2005]; mitochondrion (Sel-X, a MsrB enzyme form variant, sulindac reducing activity in calf) [Weissbach 2005]; subcellular sulindac reducing activity distribution in calf liver [Weissbach 2005]
Source tissue in Bos taurus: brain [Etienne 2003]; kidney (highest sulindac reductase activity) [Etienne 2003]; liver [Etienne 2003]; brain (calf, sulindac reducing activity) [Weissbach 2005]; kidney (calf, sulindac reducing activity) [Weissbach 2005]; liver (calf, sulindac reducing activity) [Weissbach 2005]
pH optimum in Bos taurus: 7.4 (assay at) [Etienne 2003]
Temperature optimum in Bos taurus: 37 °C (assay at) [Etienne 2003]
Purification in Bos taurus: partially, cell fragmentation [Etienne 2003]
Substrates and products in Treponema denticola: dabsyl-L-methionine (R)-S-oxide + dithiothreitol -> dabsyl-L-methionine + dithiothreitol disulfide + H2O [Han 2016]
KM in Treponema denticola: 0.03 mM for dabsyl-L-methionine (R)-S-oxide (mutant C11S, pH 7.5, 37°C) [Han 2016]; 0.04 mM for dabsyl-L-methionine (R)-S-oxide (mutant D164A, pH 7.5, 37°C) [Han 2016]; 0.04 mM for dabsyl-L-methionine (R)-S-oxide (mutant E165A, pH 7.5, 37°C) [Han 2016]; 0.05 mM for dabsyl-L-methionine (R)-S-oxide (wild-type, pH 7.5, 37°C) [Han 2016]; 0.05 mM for dabsyl-L-methionine (R)-S-oxide (mutant Y163A, pH 7.5, 37°C) [Han 2016]; 0.06 mM for dabsyl-L-methionine (R)-S-oxide (mutant Y163A//E165A, pH 7.5, 37°C) [Han 2016]; 0.085 mM for dabsyl-L-methionine (R)-S-oxide (isolated MrsB domain, pH 7.5, 37°C) [Han 2016]
kcat in Treponema denticola: 0.004 s-1 for dabsyl-L-methionine (R)-S-oxide (isolated MrsB domain, pH 7.5, 37°C) [Han 2016]; 0.025 s-1 for dabsyl-L-methionine (R)-S-oxide (mutant Y163A//E165A, pH 7.5, 37°C) [Han 2016]; 0.036 s-1 for dabsyl-L-methionine (R)-S-oxide (mutant Y163A, pH 7.5, 37°C) [Han 2016]; 0.068 s-1 for dabsyl-L-methionine (R)-S-oxide (mutant E165A, pH 7.5, 37°C) [Han 2016]; 0.083 s-1 for dabsyl-L-methionine (R)-S-oxide (mutant D164A, pH 7.5, 37°C) [Han 2016]; 0.102 s-1 for dabsyl-L-methionine (R)-S-oxide (mutant C11S, pH 7.5, 37°C) [Han 2016]; 0.116 s-1 for dabsyl-L-methionine (R)-S-oxide (wild-type, pH 7.5, 37°C) [Han 2016]
kcat/KM in Treponema denticola: 0.005 mM-1 s-1 for dabsyl-L-methionine (R)-S-oxide (isolated MrsB domain, pH 7.5, 37°C) [Han 2016]; 0.42 mM-1 s-1 for dabsyl-L-methionine (R)-S-oxide (mutant Y163A//E165A, pH 7.5, 37°C) [Han 2016]; 0.72 mM-1 s-1 for dabsyl-L-methionine (R)-S-oxide (mutant Y163A, pH 7.5, 37°C) [Han 2016]; 1.7 mM-1 s-1 for dabsyl-L-methionine (R)-S-oxide (mutant E165A, pH 7.5, 37°C) [Han 2016]; 2.08 mM-1 s-1 for dabsyl-L-methionine (R)-S-oxide (mutant D164A, pH 7.5, 37°C) [Han 2016]; 2.32 mM-1 s-1 for dabsyl-L-methionine (R)-S-oxide (wild-type, pH 7.5, 37°C) [Han 2016]; 3.4 mM-1 s-1 for dabsyl-L-methionine (R)-S-oxide (mutant C11S, pH 7.5, 37°C) [Han 2016]
Function in Treponema denticola: physiological function (methionine sulfoxide reductase A (MsrA, EC 1.8.1.11) and B (MsrB, EC 1.8.1.12) are present as a fusion form. The catalytic efficiency of both MsrA and MsrB increases after fusion of the domains and the linker region (iloop) that connects MsrA and MsrB is required for the higher catalytic efficiency of the fusion protein. The iloop mainly interacts with MsrB via hydrogen bonds. The iloop-MsrB interactions are critical to MsrB and MsrA activities) [Han 2016]
Variants in Treponema denticola: C11S (catalytic efficiency is about 140% of wild-type) [Han 2016]; D164A (catalytic efficiency is about 80% of wild-type) [Han 2016]; E165A (catalytic efficiency is about 65% to wild-type) [Han 2016]; Y163A (catalytic efficiency is about 20% of wild-type) [Han 2016]; Y163A/E165A (catalytic efficiency is about 17% of wild-type) [Han 2016]
Thermal stability in Treponema denticola: 51.3 °C (wild-type, melting temperature) [Han 2016]; 53.6 °C (isolated MrsA domain, melting temperature) [Han 2016]
Crystal structure in Treponema denticola: to 2.3 A resolution, in presence and absence of dithiothreitol [Han 2016]
Reaction and mechanism in Staphylococcus aureus: L-methionine (R)-sulfoxide + thioredoxin = L-methionine + thioredoxin disulfide + H2O (catalytic mechanism involves the formation of a sulfenic acid intermediate) [Ezraty 2005]
Natural substrates and products in Staphylococcus aureus: L-methionine (R)-sulfoxide + thioredoxin -> L-methionine + thioredoxin disulfide + H2O (MsrB is specific for the R-form) [Moskovitz 2005a, Ezraty 2005]; recycling of free methionine, enzyme reverses the oxidative damage at methionine protein residues oxidized to methionine sulfoxide being a major cause of aging, Msr can regulate protein function, be involved in signal transduction, and prevent accumulation of faulty proteins, MsrB has several different physiological repair and regulatory functions, overview [Moskovitz 2005a]; enzyme repairs oxidatively damaged free and protein bound methionine and recycles it from methionine sulfoxide, role of the MsrA/MsrB repair pathway in cellular protein dynamics [Ezraty 2005]; L-methionine (R)-sulfoxide + thioredoxin -> L-methionine + thioredoxin disulfide + H2O (MsrB is specific for the (R)-form of the substrate) [Singh 2003]; the MsrA1/MsrB system is physiologically more significant in Staphylococcus aureus than MsrA2 [Singh 2003]
Substrates and products in Staphylococcus aureus: L-methionine (R)-sulfoxide + thioredoxin -> L-methionine + thioredoxin disulfide + H2O (PilB shows absolute specificity for the R-form of free and protein-bound methionine sulfoxide) [Moskovitz 2002]; enzyme acts on free and protein-bound methionine [Ezraty 2005]
Cofactors in Staphylococcus aureus: thioredoxin [Moskovitz 2002, Moskovitz 2005a, Ezraty 2005, Singh 2003]
Activators (+) in Staphylococcus aureus: the msrA1-msrB operon is induced by antibiotics [Ezraty 2005]
Specific activity in Staphylococcus aureus: 1.78 µmol/min/mg (purified recombinant PilB, substrate L-methionine (R)-sulfoxide) [Moskovitz 2002]; 0.000029 µmol/min/mg (wild-type strain RN450, substrate L-methionine (R)-sulfoxide) [Singh 2003]; 0.00003 µmol/min/mg (msrA2 knockout strain RN450, substrate L-methionine (R)-sulfoxide) [Singh 2003]; 0.0012 µmol/min/mg (msrA1 knockout strain RN450, substrate L-methionine (R)-sulfoxide) [Singh 2003]; 0.0015 µmol/min/mg (msrA1/msrA2 double knockout strain RN450, substrate L-methionine (R)-sulfoxide) [Singh 2003]
Variants in Staphylococcus aureus: H2O2 shortens the life span of cells in constructed null mutants [Moskovitz 2005a]; mutation of the msr genes impair virulence, overview, mutation of the msrA1 operon leads to increased susceptibility to H2O2 [Ezraty 2005]
pH optimum in Staphylococcus aureus: 7.4 (assay at) [Moskovitz 2002]; 7.5 (assay at) [Singh 2003]
Temperature optimum in Staphylococcus aureus: 37 °C (assay at) [Moskovitz 2002, Singh 2003]
Cloning in Staphylococcus aureus: pilB is transcribed as polycistronic transcript, overexpression of PilB as His-tagged protein in Escherichia coliBL21(DE3) [Moskovitz 2002]; 3 genes msrA and 1 gene msrB form an operon, one of the 3 msrA genes is fused to the msrB gene, genetic organization and regulation, overview [Ezraty 2005]
Purification in Staphylococcus aureus: recombinant His-tagged PilB from Escherichia coli by nickel affinity chromatography [Moskovitz 2002]
Substrates and products in Nicotiana tabacum: dabsyl-L-methionine (R)-sulfoxide + thioredoxin -> dabsyl-L-methionine + thioredoxin disulfide + H2O (activity with Escherichia coli thioredoxin, NtMsrB21) [Ding 2007]; NtMsrB1 shows no activity with dithiothreitol [Ding 2007]; dabsyl-L-methionine (R)-S-oxide + dithiothreitol -> dabsyl-L-methionine + dithiothreitol disulfide + H2O [Liu 2013]; L-methionine (R)-S-oxide + thioredoxin -> L-methionine + thioredoxin disulfide + H2O [Liu 2013]
KM in Nicotiana tabacum: 0.004 mM for thioredoxin (pH 8.0, 37°C) [Liu 2013]
kcat in Nicotiana tabacum: 0.0000032 s-1 for thioredoxin (pH 8.0, 37°C) [Liu 2013]
kcat/KM in Nicotiana tabacum: 0.0008 mM-1 s-1 for thioredoxin (pH 8.0, 37°C) [Liu 2013]
Function in Nicotiana tabacum: physiological function (Escherichia coli cells harboring MSRB3 display increased viability under H2O2 stress) [Liu 2013]
Expression in Nicotiana tabacum: up-regulated (expression is upregulated by abscisic acid, salt, cold, and methyl viologen stress within 24 h of treatment) [Liu 2013]
Localisation in Nicotiana tabacum: chloroplast [Ding 2007]; plastid [Liu 2013]
Source tissue in Nicotiana tabacum: leaf [Ding 2007]
Subunits in Nicotiana tabacum: x * 14800, calculated from sequence [Ding 2007]; x * 24000, SDS-PAGE [Liu 2013]
Molecular weight in Nicotiana tabacum: 14800 Da (x * 14800, calculated from sequence) [Ding 2007]
pH optimum in Nicotiana tabacum: 9 [Liu 2013]
pH range in Nicotiana tabacum: 6 (3% of maximum activity) [Liu 2013]
Temperature optimum in Nicotiana tabacum: 37 °C [Liu 2013]
Temperature range in Nicotiana tabacum: 32 °C (89% of maximum activity) [Liu 2013]; 42 °C (98% of maximum activity) [Liu 2013]
Cloning in Nicotiana tabacum: expression in Escherichia coli BL21 [Ding 2007]
Reaction and mechanism in Bacillus subtilis: L-methionine (R)-sulfoxide + thioredoxin = L-methionine + thioredoxin disulfide + H2O (catalytic mechanism involves the formation of a sulfenic acid intermediate) [Ezraty 2005]; L-methionine (R)-sulfoxide + thioredoxin = L-methionine + thioredoxin disulfide + H2O (3-step reaction mechanism involving catalytic and recycling cysteine residues, formation of a sulfenic acid reaction intermediate, overview) [Boschi-Muller 2005]
Natural substrates and products in Bacillus subtilis: L-methionine (R)-sulfoxide + thioredoxin -> L-methionine + thioredoxin disulfide + H2O (MsrB is specific for the R-form) [Ezraty 2005]; enzyme repairs oxidatively damaged free and protein bound methionine and recycles it from methionine sulfoxide, role of the MsrA/MsrB repair pathway in cellular protein dynamics [Ezraty 2005]; L-methionine (R)-sulfoxide + thioredoxin -> L-methionine + thioredoxin disulfide + H2O (MsrB is specific for the R-form, active on free and protein-bound methionine, the latter is bound more efficiently) [Boschi-Muller 2005]; paraquat induces the expression of msrAB partially through an oxidation on Spx (a global oxidative stress regulator) via modification of its CXXC motif [You 2008]
Substrates and products in Bacillus subtilis: enzyme acts on free and protein-bound methionine [Ezraty 2005]; the reduction step is rate-determining [Boschi-Muller 2005]
Cofactors in Bacillus subtilis: thioredoxin [Ezraty 2005]; DTT can substitute for thioredoxin in vitro [Boschi-Muller 2005]; thioredoxin (physiological cofactor) [Boschi-Muller 2005]
Metals and ions in Bacillus subtilis: Zn2+ (about 50% of MsrBs binds a zinc atom in opposite direction of the active site) [Boschi-Muller 2005]; selenium (selenocysteine-containing) [Kim 2007]
KM in Bacillus subtilis: kinetic mechanism [Boschi-Muller 2005]
Subunits in Bacillus subtilis: monomer [Boschi-Muller 2005]
Crystal structure in Bacillus subtilis: crystallized by the hanging-drop vapor-diffusion method. The crystals belong to the trigonal space group P3, with unit-cell parameters a = b = 136.096, c = 61.918 , and diffracted to 2.5 A resolution [Park 2008]
Cloning in Bacillus subtilis: genes msrA, EC 1.8.4.11, and msrB form an operon [Ezraty 2005]
Reaction and mechanism in Drosophila melanogaster: L-methionine (R)-sulfoxide + thioredoxin = L-methionine + thioredoxin disulfide + H2O (mechanism, active site structure, conserved catalytic Cys residues are essential for activity, Cys residue recycling, overview) [Kauffmann 2005]
Natural substrates and products in Drosophila melanogaster: L-methionine (R)-sulfoxide + thioredoxin -> L-methionine + thioredoxin disulfide + H2O (MsrB is absolute specific for the R-form, no activity with the S-form, pathway overview) [Kryukov 2002]; enzyme provides protection for the cell against oxidative stress [Kryukov 2002]; L-methionine (R)-sulfoxide + thioredoxin -> L-methionine + thioredoxin disulfide + H2O (MsrB is specific for the R-form) [Petropoulos 2005]; cellular system of balancing native proteins and oxidatively damaged proteins by use of protein biosynthesis, protein oxidative modification, protein elimination, and oxidized protein repair involving the enzyme, overview, enzyme protects against oxidative damage of proteins, loss of enzyme activity is age-related [Petropoulos 2005]
Substrates and products in Drosophila melanogaster: L-methionine (R)-sulfoxide + thioredoxin -> L-methionine + thioredoxin disulfide + H2O (MsrB is absolute specific for the R-form, no activity with the S-form) [Kryukov 2002]
Cofactors in Drosophila melanogaster: thioredoxin [Kryukov 2002, Petropoulos 2005]
Metals and ions in Drosophila melanogaster: selenium (selenoprotein) [Kryukov 2002]; Zn2+ (metalloenzyme, content determination) [Kryukov 2002]; selenium (selenocysteine-containing) [Kim 2007]; Zinc (zinc-containing enzyme) [Kim 2007]
Subunits in Drosophila melanogaster: analysis of three-dimensional structure and active site structure [Kauffmann 2005]
Cloning in Drosophila melanogaster: gene selR, DNA and amino acid sequence determination and analysis, expression as His-tagged enzyme in Escherichia coli strain BL21(DE3) [Kryukov 2002]
Purification in Drosophila melanogaster: recombinant His-tagged enzyme from Escherichia coli strain BL21(DE3) [Kryukov 2002]
Substrates and products in Solanum lycopersicum: dabsyl-L-methionine (R)-sulfoxide + dithiothreitol -> dabsyl-L-methionine + dithiothreitol disulfide + H2O [Dai 2013]; L-methionine (R)-sulfoxide + dithiothreitol -> L-methionine + dithiothreitol disulfide + H2O [Dai 2013]; isoform MSRB1 exhibits no activity in thioredoxin dependent system [Dai 2013]
KM in Solanum lycopersicum: 0.0091 mM for dithiothreitol (recombinant enzyme, in 50 mM Tris-HCl, pH 8.0, at 37°C) [Dai 2013]
kcat in Solanum lycopersicum: 0.09 s-1 for dithiothreitol (recombinant enzyme, in 50 mM Tris-HCl, pH 8.0, at 37°C) [Dai 2013]
kcat/KM in Solanum lycopersicum: 10 mM-1 s-1 for dithiothreitol (recombinant enzyme, in 50 mM Tris-HCl, pH 8.0, at 37°C) [Dai 2013]
Function in Solanum lycopersicum: physiological function (the MSRB1 gene plays a critical role in protecting against oxidative stress) [Dai 2013]
Localisation in Solanum lycopersicum: chloroplast [Dai 2013]
Source tissue in Solanum lycopersicum: flower (high expression) [Dai 2013]; fruit (high expression in red mature fruits) [Dai 2013]; leaf (high expression) [Dai 2013]; root (low expression) [Dai 2013]; stem (low expression) [Dai 2013]
Variants in Solanum lycopersicum: C181S (inactive) [Dai 2013]
Subunits in Solanum lycopersicum: x * 21200, calculated from amino acid sequence [Dai 2013]
Molecular weight in Solanum lycopersicum: 21200 Da (x * 21200, calculated from amino acid sequence) [Dai 2013]
pI in Solanum lycopersicum: 8.9 (calculated from amino acid sequence) [Dai 2013]
Cloning in Solanum lycopersicum: expressed in Escherichia coli BL21 (DE3)cells and in Saccharomyces cerevisiae strain BY4741 [Dai 2013]
Purification in Solanum lycopersicum: Ni2+-affinity column chromatography [Dai 2013]
Natural substrates and products in Oryza sativa Japonica Group: L-methionine (R)-S-oxide + thioredoxin -> L-methionine + thioredoxin disulfide + H2O [Xiao 2018]; peptide-L-methionine (R)-S-oxide + thioredoxin -> peptide-L-methionine + thioredoxin disulfide + H2O [Xiao 2018]
Substrates and products in Oryza sativa Japonica Group: OsMSRB5 has the ability to reduce free methionine-R-sulfoxide (Met-R-SO) and protein-bound-like Met-SO (dabsyl-Met-SO) to Met and dabsyl-Met, respectively [Xiao 2018]
Function in Oryza sativa Japonica Group: evolution (phylogenetic analysis suggested that OsMSRB5 is a B-type MSR with similar structure to MSRBs of other species, and belongs to 2-Cys MSRB) [Xiao 2018]; the enzyme harbors two CXXC motifs (M1 and M3) including four non-redox-active cysteines, as well as XCGWP (M2) and RXCXNS (M4) conserved domains [Xiao 2018]; physiological function (methionine-R-sulfoxide reductase OsMSRB5 is required for rice defense against copper toxicity) [Xiao 2018]
Expression in Oryza sativa Japonica Group: up-regulated (OsMSRB5 is induced by the excess copper (Cu) treatment) [Xiao 2018]
Localisation in Oryza sativa Japonica Group: nucleus [Xiao 2018]
Source tissue in Oryza sativa Japonica Group: leaf [Xiao 2018]; OsMSRB5 is mainly expressed in leaves, with low transcriptional levels of OsMSRB5 observed in seeds, stems, and roots [Xiao 2018]; root [Xiao 2018]; seed [Xiao 2018]; seedling [Xiao 2018]; stem (very low content) [Xiao 2018]
Variants in Oryza sativa Japonica Group: generation of a mutant with osmsrb5 (PFG_3D-00669.R) with T-DNA insertion in the promoter region of the OsMSRB5 gene [Xiao 2018]
Cloning in Oryza sativa Japonica Group: gene OsMSRB5, sequence comparisons and phylogenetic analysis, quantitative real-time PCR enzyme expression analysis, recombinant ectopic expression of His-tagged enzyme in Escherichia coli strain BL21(DE3), recombinant expression of N- or C-terminally sGFP-tagged enzyme in onion epidermal cells [Xiao 2018]
Purification in Oryza sativa Japonica Group: recombinant His-tagged enzyme from Escherichia coli strain BL21(DE3) by nickel affinity chromatography, dialysis, and ultrafiltration, to homogeneity [Xiao 2018]
Substrates and products in Leptospira interrogans: L-methionine-(R)-S-oxide + glutaredoxin -> L-methionine + glutaredoxin disulfide + H2O (glutaredoxin from Homo sapiens) [Sasoni 2021]; L-methionine-(R)-S-oxide + thioredoxin -> L-methionine + thioredoxin disulfide + H2O (thioredoxin from Leptospira interrogans) [Sasoni 2021]; N-acetyl-L-methionine-(R)-S-oxide + glutaredoxin -> N-acetyl-L-methionine + glutaredoxin disulfide + H2O (glutaredoxin from Homo sapiens) [Sasoni 2021]
KM in Leptospira interrogans: 0.0028 mM for glutaredoxin (30°C, pH 7.0, cosubstrate: N-acetyl-L-methionine-(R)-S-oxide) [Sasoni 2021]; 0.026 mM for thioredoxin (30°C, pH 7.0, cosubstrate: N-acetyl-L-methionine-(R)-S-oxide) [Sasoni 2021]; 0.21 mM for N-acetyl-L-methionine-(R)-S-oxide (30°C, pH 7.0, cosubstrate: glutaredoxin) [Sasoni 2021]; 1 mM for L-methionine-(R)-S-oxide (30°C, pH 7.0, cosubstrate: glutaredoxin) [Sasoni 2021]
kcat in Leptospira interrogans: 0.0043 s-1 for thioredoxin (30°C, pH 7.0, cosubstrate: N-acetyl-L-methionine-(R)-S-oxide) [Sasoni 2021]; 0.0076 s-1 for L-methionine-(R)-S-oxide (30°C, pH 7.0, cosubstrate: glutaredoxin) [Sasoni 2021]; 0.014 s-1 for N-acetyl-L-methionine-(R)-S-oxide (30°C, pH 7.0, cosubstrate: glutaredoxin) [Sasoni 2021]; 0.0145 s-1 for glutaredoxin (30°C, pH 7.0, cosubstrate: N-acetyl-L-methionine-(R)-S-oxide) [Sasoni 2021]
kcat/KM in Leptospira interrogans: 0.0076 mM-1 s-1 for L-methionine-(R)-S-oxide (30°C, pH 7.0, cosubstrate: glutaredoxin) [Sasoni 2021]; 0.067 mM-1 s-1 for N-acetyl-L-methionine-(R)-S-oxide (30°C, pH 7.0, cosubstrate: glutaredoxin) [Sasoni 2021]; 0.17 mM-1 s-1 for thioredoxin (30°C, pH 7.0, cosubstrate: N-acetyl-L-methionine-(R)-S-oxide) [Sasoni 2021]; 5.2 mM-1 s-1 for glutaredoxin (30°C, pH 7.0, cosubstrate: N-acetyl-L-methionine-(R)-S-oxide) [Sasoni 2021]
Localisation in Leptospira interrogans: cytoplasm (dual localization, both in cytoplasm and periplasm) [Sasoni 2021]; periplasm (dual localization, both in cytoplasm and periplasm) [Sasoni 2021]
Storage in Leptospira interrogans: -80°C, 8 months, no loss of activity [Sasoni 2021]
Cloning in Leptospira interrogans: expression in Escherichia coli BL21 (DE3) fused to an C-terminal 6Histag [Sasoni 2021]

Enzyme: EC 1.8.4.12: peptide-methionine (R)-S-oxide reductase.
Protein in Glycine max: studied in [Le 2013]; C6SVM8, C6TFD8 (C6SVM8: isoform MsrB5; C6TFD8: isoform MsrB1) [Chu 2016]
Names used in Glycine max: methionine sulfoxide reductase B [Le 2013]; MsrB2 (isoform) [Le 2013]; MSRB4 (isoform) [Le 2013]; LOC100305558 (locus name) [Chu 2016]; LOC100798757 (locus name) [Chu 2016]; MSRB1 [Chu 2016]; MsrB5 [Chu 2016]
Protein in Bos taurus: calf [Etienne 2003]; MsrB variants one of which is also called Sel-X [Weissbach 2005]
Names used in Bos taurus: methionine sulfoxide reductase [Etienne 2003, Weissbach 2005]; sulindac reductase [Etienne 2003]; MsrB [Weissbach 2005]; Sel-X [Weissbach 2005]
Protein in Treponema denticola: msrA (Q73PT7) (bifunctional methionine sulfoxide reductase AB, cf. EC 1.8.1.11) [Han 2016]
Protein in Staphylococcus aureus: PilB [Moskovitz 2002]; studied in [Moskovitz 2005a]; 1 copy of gene msrB [Ezraty 2005]; strains RN450 and BB270, and derivatives, 1 gene msrB [Singh 2003]
Names used in Staphylococcus aureus: methionine sulfoxide reductase [Moskovitz 2002, Moskovitz 2005a, Ezraty 2005, Singh 2003]; MsrB [Moskovitz 2002, Moskovitz 2005a, Ezraty 2005]
Protein in Nicotiana tabacum: MsrB2 (A7U629) (precursor) [Ding 2007]; studied in [Liu 2013]
Names used in Nicotiana tabacum: NtMsrB2 [Ding 2007]; MsrB3 [Liu 2013]
Protein in Bacillus subtilis: studied in [Ezraty 2005, Boschi-Muller 2005, You 2008, Park 2008]; msrB (P54155) [Kim 2007]
Names used in Bacillus subtilis: methionine sulfoxide reductase [Ezraty 2005, Boschi-Muller 2005]; MsrB [Ezraty 2005, Boschi-Muller 2005, Kim 2007, Park 2008]; msrAB [You 2008]; methionine sulfoxide reductase B [Park 2008]
Protein in Drosophila melanogaster: SelR (Q8INK9) [Kryukov 2002]; studied in [Kauffmann 2005, Petropoulos 2005, Kim 2007]
Names used in Drosophila melanogaster: methionine-R-sulfoxide reductase [Kryukov 2002]; selenoprotein R [Kryukov 2002]; SelR [Kryukov 2002]; MsrB [Kauffmann 2005, Petropoulos 2005, Kim 2007]; peptide methionine sulfoxide reductase type B [Kauffmann 2005]; peptide methionine sulfoxide reductase [Petropoulos 2005]
Protein in Solanum lycopersicum: studied in [Dai 2013]
Names used in Solanum lycopersicum: methionine sulfoxide reductase B [Dai 2013]; MsrB [Dai 2013]
Protein in Oryza sativa Japonica Group: MSRB5 (Q10L32) (cv. Dongjing) [Xiao 2018]
Names used in Oryza sativa Japonica Group: methionine sulfoxide reductase [Xiao 2018]; cf. EC 1.8.4.14 [Xiao 2018]; MSR [Xiao 2018]; OsMSRB5 [Xiao 2018]
Protein in Leptospira interrogans: msrB (Q72NN2) (serovar Copenhageni) [Sasoni 2021]
Names used in Leptospira interrogans: MsrB [Sasoni 2021]

References:
[Kryukov 2002] Kryukov, G.V.; Kumar, R.A.; Koc, A.; Sun, Z.; Gladyshev, V.N. Selenoprotein R is a zinc-containing stereo-specific methionine sulfoxide reductase (2002), Proc. Natl. Acad. Sci. USA, 99, 4245-4250.
[Moskovitz 2002] Moskovitz, J.; Singh, V.K.; Requena, J.; Wilkinson, B.J.; Jayaswal, R.K.; Stadtman, E.R. Purification and characterization of methionine sulfoxide reductases from mouse and Staphylococcus aureus and their substrate stereospecificity (2002), Biochem. Biophys. Res. Commun., 290, 62-65.
[Etienne 2003] Etienne, F.; Resnick, L.; Sagher, D.; Brot, N.; Weissbach, H. Reduction of Sulindac to its active metabolite, sulindac sulfide: assay and role of the methionine sulfoxide reductase system (2003), Biochem. Biophys. Res. Commun., 312, 1005-1010.
[Weissbach 2005] Weissbach, H.; Resnick, L.; Brot, N. Methionine sulfoxide reductases: history and cellular role in protecting against oxidative damage (2005), Biochim. Biophys. Acta, 1703, 203-212.
[Moskovitz 2005a] Moskovitz, J. Methionine sulfoxide reductases: ubiquitous enzymes involved in antioxidant defense, protein regulation, and prevention of aging-associated diseases (2005), Biochim. Biophys. Acta, 1703, 213-219.
[Ezraty 2005] Ezraty, B.; Aussel, L.; Barras, F. Methionine sulfoxide reductases in prokaryotes (2005), Biochim. Biophys. Acta, 1703, 221-229.
[Boschi-Muller 2005] Boschi-Muller, S.; Olry, A.; Antoine, M.; Branlant, G. The enzymology and biochemistry of methionine sulfoxide reductases (2005), Biochim. Biophys. Acta, 1703, 231-238.
[Kauffmann 2005] Kauffmann, B.; Aubry, A.; Favier, F. The three-dimensional structures of peptide methionine sulfoxide reductases: current knowledge and open questions (2005), Biochim. Biophys. Acta, 1703, 249-260.
[Petropoulos 2005] Petropoulos, I.; Friguet, B. Protein maintenance in aging and replicative senescence: a role for the peptide methionine sulfoxide reductases (2005), Biochim. Biophys. Acta, 1703, 261-266.
[Singh 2003] Singh, V.K.; Moskovitz, J. Multiple methionine sulfoxide reductase genes in Staphylococcus aureus: expression of activity and roles in tolerance of oxidative stress (2003), Microbiology, 149, 2739-2747.
[Ding 2007] Ding, D.; Sagher, D.; Laugier, E.; Rey, P.; Weissbach, H.; Zhang, X.H. Studies on the reducing systems for plant and animal thioredoxin-independent methionine sulfoxide reductases B (2007), Biochem. Biophys. Res. Commun., 361, 629-633.
[Kim 2007] Kim, H.Y.; Gladyshev, V.N. Methionine sulfoxide reductases: selenoprotein forms and roles in antioxidant protein repair in mammals (2007), Biochem. J., 407, 321-329.
[You 2008] You, C.; Sekowska, A.; Francetic, O.; Martin-Verstraete, I.; Wang, Y.; Danchin, A. Spx mediates oxidative stress regulation of the methionine sulfoxide reductases operon in Bacillus subtilis (2008), BMC Microbiol., 8, 128.
[Park 2008] Park, A.K.; Shin, Y.J.; Moon, J.H.; Kim, Y.K.; Hwang, K.Y.; Chi, Y.M. Overexpression, purification, and preliminary X-ray crystallographic studies of methionine sulfoxide reductase B from Bacillus subtilis (2008), J. Microbiol. Biotechnol., 18, 59-62.
[Le 2013] Le, D.T.; Tarrago, L.; Watanabe, Y.; Kaya, A.; Lee, B.C.; Tran, U.; Nishiyama, R.; Fomenko, D.E.; Gladyshev, V.N.; Tran, L.S. Diversity of plant methionine sulfoxide reductases B and evolution of a form specific for free methionine sulfoxide (2013), PLoS ONE, 8, e65637.
[Dai 2013] Dai, C.; Liu, L.; Wang, M.H. Characterization of a methionine sulfoxide reductase B from tomato (Solanum lycopersicum), and its protecting role in Saccharomyces cerevisiae (2013), Protein J., 32, 39-47.
[Chu 2016] Chu, H.; Nguyen, K.; Watanabe, Y.; Le, D.; Tran, L. Expression analyses of soybean genes encoding methionine-R-sulfoxide reductase under various conditions suggest a possible role in the adaptation to stress (2016), Appl. Biol. Chem., 59, 681-687 .
[Han 2016] Han, A.R.; Kim, M.J.; Kwak, G.H.; Son, J.; Hwang, K.Y.; Kim, H.Y. Essential role of the linker region in the higher catalytic efficiency of a bifunctional MsrA-MsrB fusion protein (2016), Biochemistry, 55, 5117-5127 .
[Liu 2013] Liu, L.; Wang, M.H. Cloning, expression, and characterization of a methionine sulfoxide reductase B gene from Nicotiana tabacum (2013), Protein J., 32, 543-550 .
[Sasoni 2021] Sasoni, N.; Hartman, M.; Guerrero, S.; Iglesias, A.; Arias, D. Functional characterization of methionine sulfoxide reductases from Leptospira interrogans (2021), Biochim. Biophys. Acta Proteins Proteom., 1869, 140575 .
[Xiao 2018] Xiao, T.; Mi, M.; Wang, C.; Qian, M.; Chen, Y.; Zheng, L.; Zhang, H.; Hu, Z.; Shen, Z.; Xia, Y. A methionine-R-sulfoxide reductase, OsMSRB5, is required for rice defense against copper toxicity (2018), Environ. Exp. Bot., 153, 45-53 .